pyrroloquinoline quinone biosynthesis

Source: MetaCyc pathway diagram

Processes:
1. SAM + a PqqA peptide => a PqqA peptide with linked Glu-Tyr residues + 5'-deoxyadenosine + H+ + met
   catalysed by: PqqE
2. 4 H2O + a PqqA peptide with linked Glu-Tyr residues => a tripeptide + 2-amino-4-[5-(2-amino-2-carboxylatoethyl)-2-hydroxyphenyl]pentanedioate + a cleaved PqqA peptide N-terminus + a cleaved PqqA peptide C-terminus
   catalysed by: PqqF
3. 2-amino-4-[5-(2-amino-2-carboxylatoethyl)-2-hydroxyphenyl]pentanedioate => 2-amino-4-[3-(2-amino-2-carboxylatoethyl)-6-oxocyclohexa-1,4-dien-1-yl]pentanedioate
4. 2-amino-4-[3-(2-amino-2-carboxylatoethyl)-6-oxocyclohexa-1,4-dien-1-yl]pentanedioate => H+ + 6-(2-amino-2-carboxylatoethyl)-1,2,3,4-tetrahydroquinoline-2,4-dicarboxylate + H2O
5. O2 + 6-(2-amino-2-carboxylatoethyl)-1,2,3,4-tetrahydroquinoline-2,4-dicarboxylate => 6-(2-amino-2-carboxylatoethyl)-7-hydroxy-8-oxo-1,2,3,4,7,8-hexahydroquinoline-2,4-dicarboxylate
6. 6-(2-amino-2-carboxylatoethyl)-7-hydroxy-8-oxo-1,2,3,4,7,8-hexahydroquinoline-2,4-dicarboxylate + A => A(H2) + 6-(2-amino-2-carboxyethyl)-7,8-dioxo-1,2,3,4,7,8-hexahydroquinoline 2,4-dicarboxylate
7. 6-(2-amino-2-carboxyethyl)-7,8-dioxo-1,2,3,4,7,8-hexahydroquinoline 2,4-dicarboxylate + 3 O2 => pyrroloquinoline quinone + H+ + 2 hydrogen peroxide + 2 H2O
   catalysed by: PqqC

Identifier: PWY-6420
